Organism: Escherichia coli K-12 MG1655
Source: RegulonDB 14.5
Location: 558212-562300, forward strand
Promoter sequences: the transcription start is the capital letter

Genes in order:
1. sfmA (b0530): putative fimbrial protein SfmA
2. sfmC (b0531): putative fimbrial chaperone SfmC
3. sfmD (b0532): putative fimbrial usher protein SfmD

Transcription units:
- sfmA. Weak evidence, PMID 23717391.
- sfmC, sfmD. Weak evidence.
- sfmA, sfmC; activated by FimZ. Weak evidence, PMID 36057789.

Operon: sfmCD
